UMP biosynthesis via de novo pathway in Brucella abortus biovar 1 (strain 9-941)

Class: Pyrimidine metabolism

Sub-pathway: (S)-dihydroorotate from bicarbonate
Step 1 of 3: Carbamoyl phosphate synthase small chain, gene carA (BruAb1_1478), UniProt Q57C28, EC 6.3.5.5
  hydrogencarbonate + L-glutamine + 2 ATP + H2O = carbamoyl phosphate + L-glutamate + 2 ADP + phosphate + 2 H(+) [RHEA:18633]
  L-glutamine + H2O = L-glutamate + NH4(+) [RHEA:15889]
  Function: Small subunit of the glutamine-dependent carbamoyl phosphate synthetase (CPSase). CPSase catalyzes the formation of carbamoyl phosphate from the ammonia moiety of glutamine, carbonate, and phosphate donated by ATP, constituting the first step of 2 biosynthetic pathways, one leading to arginine and/or urea and the other to pyrimidine nucleotides. The small subunit (glutamine amidotransferase) binds and cleaves glutamine to supply the large subunit with the substrate ammonia.
  Evidence for the pathway: by sequence model
Step 2 of 3: Aspartate carbamoyltransferase catalytic subunit, gene pyrB (BruAb2_0625), UniProt Q577Z8, EC 2.1.3.2
  carbamoyl phosphate + L-aspartate = N-carbamoyl-L-aspartate + phosphate + H(+) [RHEA:20013]
  Evidence for the pathway: by sequence model

Sub-pathway: orotate from (S)-dihydroorotate (quinone route)
Step 1 of 1: Dihydroorotate dehydrogenase (quinone), gene pyrD (BruAb1_0337), UniProt Q57F47, EC 1.3.5.2
  (S)-dihydroorotate + a quinone = orotate + a quinol [RHEA:30187]
  Cofactors: FMN
  Location: Cell membrane; Peripheral membrane protein
  Evidence for the pathway: by sequence model

Sub-pathway: UMP from orotate
Step 1 of 2: Orotate phosphoribosyltransferase, gene pyrE (BruAb1_0670), UniProt Q57E89, EC 2.4.2.10
  orotidine 5'-phosphate + diphosphate = orotate + 5-phospho-alpha-D-ribose 1-diphosphate [RHEA:10380]
  Cofactors: Mg(2+)
  Function: Catalyzes the transfer of a ribosyl phosphate group from 5-phosphoribose 1-diphosphate to orotate, leading to the formation of orotidine monophosphate (OMP).
  Evidence for the pathway: by sequence model
Step 2 of 2: Orotidine 5'-phosphate decarboxylase, gene pyrF (BruAb1_2103), UniProt Q57AD4, EC 4.1.1.23
  orotidine 5'-phosphate + H(+) = UMP + CO2 [RHEA:11596]
  Function: Catalyzes the decarboxylation of orotidine 5'-monophosphate (OMP) to uridine 5'-monophosphate (UMP).
  Evidence for the pathway: by sequence model
